A mathematical model

Compartments: Cytosol (size 1) GO:0005829; extracellular (size 1) GO:0005576; intracellular_Ca_storepool (size 1) GO:0044424

Species
- Ca in the InsP3-insensitive pool [intracellular_Ca_storepool]: symbol y; initial 1.4; CHEBI:29108; KEGG C00076
- Ca in the cytosol [Cytosol]: symbol z; initial 0.1; CHEBI:29108; KEGG C00076

Reactions
1. InsP3 modulated release of Ca from the InsP3 sensitive store: (nothing) => Ca in the cytosol [Cytosol]
   rate = v1 * beta * Cytosol
   GO:0006816, GO:0007204
2. Constant input of Ca from the extracellular medium: (nothing) => Ca in the cytosol [Cytosol]
   rate = v0 * Cytosol
   GO:0006816, GO:0007204
3. Leak Ca from pool to cytosol: Ca in the InsP3-insensitive pool [intracellular_Ca_storepool] => Ca in the cytosol [Cytosol]
   rate = kf * y * Cytosol
   GO:0006816, GO:0007204
4. Pumping Ca into the InsP3-insensitive store: Ca in the cytosol [Cytosol] => Ca in the InsP3-insensitive pool [intracellular_Ca_storepool]
   rate = intracellular_Ca_storepool * VM2 * z^n / (K2^n + z^n)
   GO:0005388, GO:0006816, GO:0051481
5. Release of Ca from the pool into the cytosol: Ca in the InsP3-insensitive pool [intracellular_Ca_storepool] => Ca in the cytosol [Cytosol]
   rate = Cytosol * VM3 * y^m / (KR^m + y^m) * z^p / (KA^p + z^p)
   GO:0006816, GO:0007204
6. Transport of cytosolic ca into the extracellular medium: Ca in the cytosol [Cytosol] => (nothing)
   rate = k * z * extracellular
   GO:0006816, GO:0051481

Rules and equations
- beta = flag * 0.96 * exp((-0.2) * (time - tstim))

Parameters
K2 = 1; KA = 0.9; KR = 2; VM2 = 65; VM3 = 500; flag = 0; k = 10; kf = 1; m = 2; n = 2; p = 4; tstim (stimulation time) = 4
v0 = 1; v1 = 7.3

Events
- event_0000001: when time > tstim, set flag = 1

This is dupont1 (SBML model, repository ICB-DCM/solverstudy).